GRK6
Type: protein
Organism: Homo sapiens
Identifier: P43250
Protein name: G protein-coupled receptor kinase 6

Targets:
1. GRK6 up-regulates the activity of LRP6 by phosphorylation. PMID 19801552
2. GRK6 down-regulates the activity of BDKRB2 by phosphorylation at Ser375, Ser366, Ser373. PMID 11517230
3. GRK6 down-regulates the quantity of CXCR2 by phosphorylation. PMID 28529637
4. GRK6 down-regulates the activity of DRD2 by phosphorylation. PMID 26694375
5. GRK6 destabilizes IGF1R by phosphorylation at Ser1321. PMID 22509025
6. GRK6 down-regulates the activity of LTB4R by phosphorylation at Thr308. PMID 12077128
7. GRK6 down-regulates the activity of MC1R by phosphorylation. PMID 15650023
8. GRK6 down-regulates the activity of SLC9A3R1 by phosphorylation at Ser290. PMID 10446210
9. GRK6 acts, with unknown effect, on GRK6 by phosphorylation at Thr485, Ser484. PMID 10334944
10. GRK6 destabilizes CXCR4 by ubiquitination (indirect). PMID 30936203